Relations of Homo sapiens MIR524 in Comparative Toxicogenomics Database, through Pathway Commons

MIR524 is affected by 17beta-estradiol [PMID 22113133].